Hexb (MGI:MGI:96074)
Organism: Mus musculus
Type: Gene Ontology causal activity model

Annotated activities:
- Hexb has beta-N-acetylhexosaminidase activity; occurs in brain [PMID 8789434]
- Hexb has beta-N-acetylhexosaminidase activity [PMID 28728022, PMID 35482418]
- Hexb has beta-N-acetylhexosaminidase activity; occurs in liver [PMID 8896570]
- Hexb has beta-N-acetylhexosaminidase activity; occurs in sperm [PMID 8269854]
- Hexb has hydrolase activity [PMID 19710420]
- Hexb has identical protein binding; input Hexb [PMID 8269854]
- Hexb has identical protein binding [GO_REF:0000008]
- Hexb acts causally upstream of or within lysosome organization (occurs in neuron; occurs in retina ganglion cell layer) [PMID 9184660]
- Hexb acts causally upstream of or within single fertilization [PMID 12756243]
- Hexb acts causally upstream of or within protein metabolic process (occurs in hippocampus; occurs in CNS neuron (sensu Vertebrata)) [PMID 12657883]
- Hexb acts causally upstream of or within ganglioside catabolic process (occurs in CNS neuron (sensu Vertebrata); occurs in brainstem) [PMID 15748167]
- Hexb acts causally upstream of or within neuromuscular process controlling balance [PMID 10021458]
- Hexb acts causally upstream of or within lysosome organization (occurs in sciatic nerve; occurs in macrophage) [PMID 9184660]
- Hexb acts causally upstream of or within lipid storage (occurs in neuron; occurs in dentate gyrus) [PMID 8789434]
- Hexb acts causally upstream of or within lysosome organization (occurs in macrophage; occurs in choroid plexus) [PMID 9184660]
- Hexb acts causally upstream of or within ganglioside catabolic process (occurs in epididymis) [PMID 9645704]
- Hexb acts causally upstream of or within lipid storage (occurs in CNS neuron (sensu Vertebrata); occurs in hippocampus CA3) [PMID 7550345]
- Hexb acts causally upstream of or within lipid storage (occurs in neuron; occurs in globus pallidus) [PMID 8789434]
- Hexb acts causally upstream of or within lysosome organization (occurs in macrophage) [PMID 8896570]
- Hexb acts causally upstream of or within lipid storage (occurs in cerebellum Purkinje cell layer; occurs in neuron) [PMID 8789434]
- Hexb acts causally upstream of or within lysosome organization (occurs in trigeminal nerve) [PMID 8896570]
- Hexb acts causally upstream of or within protein metabolic process (occurs in caudate-putamen; occurs in CNS neuron (sensu Vertebrata)) [PMID 12657883]
- Hexb acts causally upstream of or within protein metabolic process (occurs in CNS neuron (sensu Vertebrata); occurs in main olfactory bulb) [PMID 12657883]
- Hexb acts causally upstream of or within lysosome organization (occurs in iris; occurs in macrophage) [PMID 9184660]
- Hexb acts causally upstream of or within oligosaccharide catabolic process (occurs in spinal cord) [PMID 10021458]
- Hexb acts causally upstream of or within intracellular calcium ion homeostasis (occurs in CNS neuron (sensu Vertebrata); occurs in hippocampus) [PMID 12756243]
- Hexb acts causally upstream of or within lysosome organization (occurs in telencephalon) [PMID 8896570]
- Hexb acts causally upstream of or within lysosome organization (occurs in spinal cord) [PMID 8789434, PMID 8896570]
- Hexb acts causally upstream of or within lipid storage (occurs in cerebral cortex; occurs in CNS neuron (sensu Vertebrata)) [PMID 9223328]
- Hexb acts causally upstream of or within lysosome organization (occurs in liver parenchyma) [PMID 8789434]
- Hexb acts causally upstream of or within oogenesis [PMID 9223328]
- Hexb acts causally upstream of or within intracellular calcium ion homeostasis (occurs in cerebral cortex) [PMID 12756243]
- Hexb acts causally upstream of or within oligosaccharide catabolic process (occurs in brainstem) [PMID 10021458]
- Hexb acts causally upstream of or within lysosome organization (occurs in conjunctival sac; occurs in macrophage) [PMID 9184660]
- Hexb acts causally upstream of or within lipid storage (occurs in neuron; occurs in myenteric nerve plexus) [PMID 7550345]
- Hexb acts causally upstream of or within lysosome organization (occurs in liver; occurs in endothelial cell) [PMID 8789434]
- Hexb acts causally upstream of or within lipid storage (occurs in trigeminal ganglion; occurs in neuron) [PMID 7550345]
- Hexb acts causally upstream of or within lipid storage (occurs in retina; occurs in neuron) [PMID 7550345]
- Hexb acts causally upstream of or within ganglioside catabolic process (occurs in pyramidal neuron; occurs in dentate gyrus) [PMID 15748167]
- Hexb acts causally upstream of or within lysosome organization (occurs in macrophage; occurs in cornea) [PMID 9184660]
- Hexb acts causally upstream of or within lipid storage (occurs in brainstem; occurs in neuron) [PMID 8789434]
- Hexb acts causally upstream of or within ganglioside catabolic process (occurs in hippocampus CA1; occurs in CNS neuron (sensu Vertebrata)) [PMID 15748167]
- Hexb acts causally upstream of or within lipid storage (occurs in cerebellum granule cell layer) [PMID 9223328]
- Hexb acts causally upstream of or within oligosaccharide catabolic process (occurs in Purkinje cell; occurs in cerebellum Purkinje cell layer) [PMID 10021458]
- Hexb acts causally upstream of or within protein metabolic process (occurs in CNS neuron (sensu Vertebrata); occurs in cerebral cortex) [PMID 12657883]
- Hexb acts causally upstream of or within lysosome organization (occurs in trigeminal nerve; occurs in macrophage) [PMID 9184660]
- Hexb acts causally upstream of or within skeletal system development (results in development of frontal bone) [PMID 8896570]
- Hexb acts causally upstream of or within lysosome organization (occurs in efferent duct of seminal vesicle) [PMID 9645704]
- Hexb acts causally upstream of or within ganglioside catabolic process (occurs in glial cell; occurs in brain) [PMID 15748167]
- Hexb acts causally upstream of or within lysosome organization (occurs in dorsal root ganglion; occurs in macrophage) [PMID 9184660]
- Hexb acts causally upstream of or within neuromuscular process [PMID 9584189]
- Hexb acts causally upstream of or within ganglioside catabolic process (occurs in CNS neuron (sensu Vertebrata); occurs in hippocampus CA3) [PMID 15748167]
- Hexb acts causally upstream of or within lysosome organization (occurs in macrophage; occurs in skeletal system) [PMID 9184660]
- Hexb acts causally upstream of or within phospholipid biosynthetic process (occurs in cerebellum) [PMID 15198669]
- Hexb acts causally upstream of or within skeletal system development (results in development of cranium) [PMID 9184660]
- Hexb acts causally upstream of or within penetration of zona pellucida [PMID 8269854]
- Hexb acts causally upstream of or within lysosome organization (occurs in macrophage; occurs in dermis) [PMID 9184660]
- Hexb acts causally upstream of or within oligosaccharide catabolic process (occurs in cerebral cortex; occurs in CNS neuron (sensu Vertebrata)) [PMID 10021458]
- Hexb acts causally upstream of or within oligosaccharide catabolic process (occurs in thalamus) [PMID 10021458]
- Hexb acts causally upstream of or within lysosome organization (occurs in meninges; occurs in microglial cell) [PMID 9184660]
- Hexb acts causally upstream of or within lysosome organization (occurs in microglial cell; occurs in choroid plexus stroma) [PMID 9184660]
- Hexb acts causally upstream of or within lysosome organization (occurs in brainstem) [PMID 8896570]
- Hexb acts causally upstream of or within lysosome organization (occurs in cerebellum) [PMID 8896570]
- Hexb acts causally upstream of or within lipid storage (occurs in neuron; occurs in primary somatosensory cortex) [PMID 8789434]
- Hexb acts causally upstream of or within lipid storage (occurs in CNS neuron (sensu Vertebrata); occurs in cerebellum) [PMID 7550345]
- Hexb acts causally upstream of or within lipid storage (occurs in cerebral cortex) [PMID 10021458]
- Hexb acts causally upstream of or within lipid storage (occurs in hippocampus CA3; occurs in neuron) [PMID 8789434]
- Hexb acts causally upstream of or within lysosome organization (occurs in ciliary body; occurs in macrophage) [PMID 9184660]
- Hexb acts causally upstream of or within lipid storage (occurs in CNS neuron (sensu Vertebrata); occurs in trigeminal ganglion) [PMID 7550345]
- Hexb acts causally upstream of or within lipid storage (occurs in thalamus; occurs in neuron) [PMID 8789434]
- Hexb acts causally upstream of or within lipid storage (occurs in spinal cord; occurs in neuron) [PMID 8789434]
- Hexb acts causally upstream of or within lipid storage (occurs in substantia nigra; occurs in neuron) [PMID 8789434]
- Hexb acts causally upstream of or within locomotory behavior [PMID 7550345]
- Hexb acts causally upstream of or within lysosome organization (occurs in macrophage; occurs in meninges) [PMID 9184660]
- Hexb acts causally upstream of or within protein metabolic process (occurs in CNS neuron (sensu Vertebrata); occurs in dentate gyrus) [PMID 12657883]
- Hexb acts causally upstream of or within sexual reproduction [PMID 9645704]
- Hexb acts causally upstream of or within lipid storage (occurs in neuron; occurs in telencephalon septum) [PMID 8789434]
- Hexb acts causally upstream of or within regulation of metabolic process [PMID 15198669]
- Hexb acts causally upstream of or within skeletal system development (results in development of limb long bone) [PMID 8896570]
- Hexb acts causally upstream of or within ganglioside catabolic process (occurs in fibroblast) [PMID 8566348]
- Hexb acts causally upstream of or within ganglioside catabolic process (occurs in brain) [PMID 8789434]
- Hexb acts causally upstream of or within lysosome organization (occurs in skeletal system; occurs in chondrocyte) [PMID 9184660]
- Hexb acts causally upstream of or within ganglioside catabolic process (occurs in CNS neuron (sensu Vertebrata); occurs in cortical layer III) [PMID 15748167]
- Hexb acts causally upstream of or within lysosome organization (occurs in macrophage; occurs in connective tissue) [PMID 9184660]
- Hexb acts causally upstream of or within lysosome organization (occurs in epididymis) [PMID 9645704]
- Hexb acts causally upstream of or within lysosome organization (occurs in renal proximal convoluted tubule; occurs in epithelial cell) [PMID 8789434]
- Hexb acts causally upstream of or within glycosphingolipid metabolic process (occurs in liver) [PMID 8789434]
- Hexb acts causally upstream of or within phospholipid biosynthetic process (occurs in hippocampus; occurs in CNS neuron (sensu Vertebrata)) [PMID 15198669]
- Hexb acts causally upstream of or within lysosome organization (occurs in spleen) [PMID 8896570]
- Hexb acts causally upstream of or within lysosome organization (occurs in macrophage; occurs in choroid plexus stroma) [PMID 9184660]
- Hexb acts causally upstream of or within lysosome organization (occurs in neuron; occurs in trigeminal ganglion) [PMID 8896570]
- Hexb acts causally upstream of or within lysosome organization (occurs in CNS neuron (sensu Vertebrata); occurs in brain) [PMID 9184660]
- Hexb acts causally upstream of or within protein metabolic process (occurs in subiculum; occurs in CNS neuron (sensu Vertebrata)) [PMID 12657883]
- Hexb acts causally upstream of or within lysosome organization (occurs in dorsal root ganglion; occurs in neuron) [PMID 8896570]
- Hexb acts causally upstream of or within lipid storage (occurs in neuron; occurs in cerebellum granule cell layer) [PMID 8789434]
- Hexb acts causally upstream of or within lysosome organization (occurs in metanephros; occurs in macrophage) [PMID 9184660]
- Hexb acts causally upstream of or within lipid storage (occurs in cerebellum molecular layer) [PMID 9223328]
- Hexb acts causally upstream of or within lysosome organization (occurs in neuron; occurs in brain) [PMID 8896570]
- Hexb acts causally upstream of or within oligosaccharide catabolic process (occurs in glial cell; occurs in brain) [PMID 15748167]
- Hexb acts causally upstream of or within protein metabolic process (occurs in CNS neuron (sensu Vertebrata); occurs in pontine nucleus) [PMID 12657883]
- Hexb acts causally upstream of or within skeletal system development (results in development of rib) [PMID 8896570]
- Hexb acts causally upstream of or within sensory perception of sound [PMID 8896570]
- Hexb acts causally upstream of or within lysosome organization (occurs in macrophage; occurs in liver) [PMID 9184660]
- Hexb acts causally upstream of or within protein metabolic process (occurs in thalamus; occurs in CNS neuron (sensu Vertebrata)) [PMID 12657883]
- Hexb acts causally upstream of or within glycosaminoglycan metabolic process [PMID 8896570]
- Hexb acts causally upstream of or within lysosome organization (occurs in Kupffer cell; occurs in liver) [PMID 8789434]
- Hexb acts causally upstream of or within phospholipid biosynthetic process (occurs in cerebral cortex) [PMID 15198669]
- Hexb acts causally upstream of or within lysosome organization (occurs in sciatic nerve) [PMID 8896570]
- Hexb acts causally upstream of or within ganglioside catabolic process (occurs in cerebellum granule cell layer; occurs in granule cell) [PMID 15748167]
- Hexb acts causally upstream of or within oligosaccharide catabolic process (occurs in liver) [PMID 10021458]
- Hexb acts causally upstream of or within skeletal system development (results in development of jaw) [PMID 8896570]
- Hexb acts causally upstream of or within myelination [PMID 9184660]
- Hexb acts causally upstream of or within lipid storage (occurs in corpus striatum; occurs in neuron) [PMID 8789434]
- Hexb acts causally upstream of or within lysosome organization (occurs in osteocyte; occurs in skeletal system) [PMID 9184660]
- Hexb acts causally upstream of or within protein metabolic process (occurs in corpus striatum; occurs in CNS neuron (sensu Vertebrata)) [PMID 12657883]
- Hexb acts causally upstream of or within ganglioside catabolic process (occurs in cerebral cortex) [PMID 12756243]
- Hexb acts causally upstream of or within ganglioside catabolic process (occurs in CNS neuron (sensu Vertebrata); occurs in hippocampus) [PMID 12657883]
- Hexb acts causally upstream of or within lysosome organization (occurs in chondrocyte) [PMID 8896570]
- Hexb acts causally upstream of or within ganglioside catabolic process (occurs in cerebral cortex; occurs in CNS neuron (sensu Vertebrata)) [PMID 12657883]
- Hexb acts causally upstream of or within lipid storage (occurs in CNS neuron (sensu Vertebrata); occurs in cerebral cortex) [PMID 7550345]
- Hexb acts causally upstream of or within lysosome organization (occurs in renal tubule; occurs in epithelial cell) [PMID 9184660]
- Hexb acts causally upstream of or within lipid storage (occurs in spinal cord; occurs in CNS neuron (sensu Vertebrata)) [PMID 7550345]
- Hexb acts causally upstream of or within male courtship behavior [PMID 12617783]
- Hexb acts causally upstream of or within protein metabolic process (occurs in cerebellum granule cell layer; occurs in CNS neuron (sensu Vertebrata)) [PMID 12657883]
- Hexb acts causally upstream of or within lipid storage (occurs in Purkinje cell; occurs in cerebellum Purkinje cell layer) [PMID 9223328]
- Hexb acts causally upstream of or within protein metabolic process (occurs in CNS neuron (sensu Vertebrata); occurs in substantia nigra) [PMID 12657883]
- Hexb acts causally upstream of or within skeletal system development (results in development of vertebra) [PMID 8896570]
- Hexb acts causally upstream of or within ganglioside catabolic process (occurs in CNS neuron (sensu Vertebrata); occurs in cortical layer II) [PMID 15748167]
- Hexb acts causally upstream of or within lysosome organization (occurs in macrophage; occurs in sclera) [PMID 9184660]
- Hexb acts causally upstream of or within glycosphingolipid metabolic process (occurs in brain) [PMID 8789434]
Other statements:
- Hexb (located in acrosomal vesicle (part of sperm)) [PMID 8269854]
- Hexb (located in extracellular region) [PMID 19710420]
- Hexb (located in extracellular region) [PMID 35482418]
- Hexb (located in lysosome (part of B cell)) [PMID 11854359]
- Hexb (located in lysosome) [PMID 29514215]
- Hexb (located in membrane (part of B cell)) [PMID 11854359]